Curated chemical-gene interactions, Comparative Toxicogenomics Database
Organism: Oryctolagus cuniculus

The compound affects the activity of protein:
- TBXA2R (PMID 8867106)

Interactions in context:
- the compound inhibits the reaction [FN1 protein results in increased expression of CAT mRNA] (PMID 15224151)
- the compound promotes the reaction [TBXA2R protein affects the transport of Calcium] (PMID 8867106)
- the compound promotes the reaction [TBXA2R protein results in increased hydrolysis of Phosphatidylinositols] (PMID 8867106)

Compound: W 7 (MeSH C017967)
